# nitrogen permease regulator 3
KEGG ortholog K20406
Symbol: NPRL3, NPR3

## Pathways
  mTOR signaling pathway (map04150)

## Diseases
  Familial focal epilepsy with variable foci (H02214)

## Functional classification
  KEGG Orthology (KO) > Brite Hierarchies > Protein families: genetic information processing > Membrane trafficking
  Membrane trafficking > Autophagy > Other autophagy associated proteins > SEACIT/GATOR1 complex

## Genes in model organisms
  Homo sapiens (human): NPRL3
  Mus musculus (house mouse): Nprl3
  Drosophila melanogaster (fruit fly): Nprl3
  Caenorhabditis elegans (nematode): nprl-3
  Saccharomyces cerevisiae (budding yeast): NPR3
  Rattus norvegicus (rat): Nprl3
  Danio rerio (zebrafish): nprl3
  Schizosaccharomyces pombe (fission yeast): npr3

## References
  Vyas P et al. Conservation of position and sequence of a novel, widely expressed gene containing the major human alpha-globin regulatory element. Genomics 29:679-89 (1995) PMID:8575760
